Reaction: H2O + Benzyloxycarbonyl-Phe-Ile-Ala <-> Benzyloxycarbonyl-Phe + Ile-Ala (SABIO-RK)
MetaNetX Reaction: MNXR132411

Bacillus thermoproteolyticus: thermolysin (EC 3.4.24.27), npr (P00800). Source: Thermolysin: kinetic study with oligopeptides (PMID 4993757).
  - Benzyloxycarbonyl-Phe-Ile-Ala + H2O => Benzyloxycarbonyl-Phe + Ile-Ala; rate law Michaelis-Menten; pH 7, 40 °C; concentration(unknown compound) 0.0004 mg/ml, kcat 148 s^-1, kcat/Km(Benzyloxycarbonyl-Phe-Ile-Ala) 2.055e+05 M^-1 s^-1, concentration(Benzyloxycarbonyl-Phe-Ile-Ala) 0.0015 M, Km(Benzyloxycarbonyl-Phe-Ile-Ala) 0.00082 M